has non protein substrates
Organism: Homo sapiens
Source: Phosphatome, flag

Members (88):
ACP3, ACP6, ALPI, ALPL, ALPP, BPGM, BPNT1, BPNT2, DUSP11, ENOPH1, EPHX2, FBP1, FBP2, FIG4, G6PC1, G6PC2, G6PC3, IMPA1, IMPA2, INPP1, INPP4A, INPP4B, INPP5A, INPP5B, INPP5D, INPP5E, INPP5F, INPP5J, INPP5K, INPPL1, LPIN1, LPIN2, LPIN3, MDP1, MINPP1, MTM1, MTMR1, MTMR14, MTMR2, MTMR3, MTMR4, MTMR6, MTMR7, NANP, NT5C, NT5C1A, NT5C2, NT5C3A, NT5E, NT5M
OCRL, PDXP, PFKFB1, PFKFB2, PFKFB4, PGAM1, PGAM2, PGAM4, PGP, PHOSPHO1, PHOSPHO2, PLPP1, PLPP2, PLPP3, PLPP4, PLPP5, PLPP6, PLPPR2, PLPPR3, PLPPR4, PMM1, PNKP, PSPH, PTEN, PTP4A3, PTPMT1, PTPRN2, PTPRQ, PUDP, RNGTT, SACM1L, SGPP1, SGPP2, SYNJ1, SYNJ2, TIGAR, TNS2, TPTE2